Reactions and enzymes of one metabolic pathway
1. 2-chloronitrobenzene + NADH + O2 = 3-chlorocatechol + nitrite + NAD+
   enzyme: nitroarene dioxygenase (EC 1.14.12.23)
   note: natural substrates
   ids: MetaCyc RXN-16792; BRENDA BS433191
Gene names in square brackets are Swiss-Prot proteins with that EC number.

Pathway: 1-chloro-2-nitrobenzene degradation (MetaCyc pathway; reactions matched in BKMS-react)